bromadiolone
Danio rerio, Comparative Toxicogenomics Database, MeSH C021636

Interactions in context:
- bromadiolone inhibits the reaction [[6-fluorotestosterone co-treated with Norgestrel] binds to and results in increased activity of AR protein] (PMID 33049310)
- bromadiolone binds to and results in increased activity of PPARG protein (PMID 33049310)
